Protein: Prlr (prolactin receptor)
Species: Mus musculus
Database: PhosphoSitePlus regulatory sites
Protein type: Membrane protein, integral; Receptor, cytokine
UniProt: Q08501

Modified sites with a known effect (1):
- Y532 phosphorylation: VPETSKEyAKVSGVT | function: molecular association, regulation | process: transcription, altered | protein binding: CISH (induced) | note: binding of CISH inhibits STAT5 activation (STAT5 does not bind to this site though) | PMID 12761205
